Pathway figure: CD61 promotes the differentiation of canine ADMSCs into PGC-like cells through modulation of TGFB signaling
Paper: CD61 promotes the differentiation of canine ADMSCs into PGC-like cells through modulation of TGF-β signaling. Jia Fang, et al. Sci Rep. 2017;7:43851. PMC5335555, F6
Possible Homo sapiens genes, matched automatically to the figure's text: SRC, SMAD2, SMAD3, PRDM1, PRDM14, SOX2

Caption: After overexpression of αvβ3 integrin, CD61 interacted physically with TβR-II, thereby leading to its phosphorylation by Src. The activation of TβR-II phosphorylated and promoted Smad2/3 transportation to the nucleus. Phosphorylated Smad2/3 combined with the promoters of several differentiation-related genes, such as CD61, CD49f, PRDM1, PRDM14 and SOX2, which resulted in the regulation of their expression.
